Pathway figure: Proposed Mechanism for Quinazolinone Synthesis upon Visible Light Irradiation
Paper: Photoinduced Enhanced Decomposition of TBHP: A Convenient and Greener Pathway for Aqueous Domino Synthesis of Quinazolinones and Quinoxalines. Daisy Sarma, et al. ACS Omega. 2021 May 11;6(18):11902-11910. PMC8154027, SF5
